Organism: Pseudomonas aeruginosa (strain LESB58)

Member: Glucans biosynthesis protein G, gene opgG (PLES_54681), UniProt B7V3H1
  Location: Periplasm
  Function: Involved in the biosynthesis of osmoregulated periplasmic glucans (OPGs).
  Evidence for the pathway: by sequence model
Member: Glucans biosynthesis glucosyltransferase H, gene opgH (PLES_54671), UniProt B7V3H0, EC 2.4.1.-
  Location: Cell inner membrane; Multi-pass membrane protein
  Function: Involved in the biosynthesis of osmoregulated periplasmic glucans (OPGs).
  Evidence for the pathway: by sequence model

Pathway: osmoregulated periplasmic glucan (OPG) biosynthesis (glycan metabolism) in Pseudomonas aeruginosa (strain LESB58).
